MNXR164315: reaction in the MetaNetX namespace

Reaction: N-hydroxyhistamine + NADP(+) + H2O = histamine + O2 + NADPH
Mass and charge balanced.
Compounds:
- N-hydroxyhistamine (MNXM1100792; chebi:196952), C5H9N3O, charge 0, SMILES ONCCC1=CNC=N1
- NADP(+) (MNXM5; chebi:58349), C21H25N7O17P3, charge -3, SMILES NC(=O)C1=CC=C[N+]([C@@H]2O[C@H](COP(=O)([O-])OP(=O)([O-])OC[C@H]3O[C@@H](N4C=NC5=C4N=CN=C5N)[C@H](OP(=O)([O-])[O-])[C@@H]3O)[C@@H](O)[C@H]2O)=C1
- H2O (WATER; mnx:WATER), H2O, charge 0, SMILES [H]O[H]
- histamine (MNXM635; chebi:58432), C5H10N3, charge 1, SMILES [NH3+]CCC1=CNC=N1
- O2 (MNXM735438; chebi:15379), O2, charge 0, SMILES O=O
- NADPH (MNXM738702; chebi:57783), C21H26N7O17P3, charge -4, SMILES NC(=O)C1=CN([C@@H]2O[C@H](COP(=O)([O-])OP(=O)([O-])OC[C@H]3O[C@@H](N4C=NC5=C4N=CN=C5N)[C@H](OP(=O)([O-])[O-])[C@@H]3O)[C@@H](O)[C@H]2O)C=CC1
EC numbers: 1.14.13.M66

The same reaction in each source database:
- MetaCyc RXN-19438: histamine + dioxygen + NADPH => N-hydroxyhistamine + NADP+ + H2O
- ModelSEED rxn48121: NADPH + O2 + H+ + Histamine = H2O + NADP + N-hydroxyhistamine
